A glycan

[Properties]
- Mass: 1411.3
- Composition: (Gal)2 (GalNAc)1 (GlcNAc)1 (Neu5Ac)2 (S)1

This glycan is (Gal)2 (GalNAc)1 (GlcNAc)1 (Neu5Ac)2 (S)1.
KEGG glycan G04891

[Cross-references]
- CCSD
- GlyTouCan: G88188XI
- JCGGDB: JCGG-STR011275
